SAMHD1 (Homo sapiens): relations recorded in Comparative Toxicogenomics Database
Gene-to-gene relations here were derived automatically, often by joining two papers through a shared chemical. They need not mean that one gene acts on the other.

SAMHD1 controls production of dGTP [PMID 26342080].
SAMHD1 has its expression controlled by INS [PMID 28628672]; NOG [PMID 27188386].
SAMHD1 has its state changed by ALDH2 [PMID 20043646, 25263579]; APP [PMID 17964426, 20043646]; BGN [PMID 20043646, 35234341]; CP [PMID 12572680, 20043646]; OGA; OTUB1 [PMID 20043646, 35234341]; SLC7A11 [PMID 20043646, 35234341].
SAMHD1 is affected by 17beta-estradiol [PMID 21185374]; 2,2',4,4'-Tetrabromodiphenyl ether [PMID 19095052]; 3-isobutyl-1-methyl-7H-xanthine [PMID 28628672]; 4-hydroxynon-2-enal; 5-fluorouracil [PMID 16584549]; Bisphenol B [PMID 34186270]; FR900359 [PMID 37730182]; N(alpha)-methyl-L-tryptophan [PMID 31054353]; Vincristine [PMID 23649840]; acrolein [PMID 32699268]; aflatoxin B1 [PMID 27153756]; all-trans-retinoic acid [PMID 33167477]; alpha phellandrene [PMID 25075043]; alpha-pinene [PMID 32699268]; aristolochic acid A [PMID 33212167]; benzo[a]pyrene [PMID 32717239]; bis(2-ethylhexyl) phthalate [PMID 31163220]; bisphenol A [PMID 31601247]; bisphenol F [PMID 28628672, 34186270]; caffeine [PMID 35688186]; cisplatin [PMID 27594783]; cobalt dichloride [PMID 19320972]; coumarin [PMID 35688186]; cyclosporin A [PMID 20106945, 25562108]; dexamethasone [PMID 22733784, 25047013, 28628672].
SAMHD1 is affected by diazinon [PMID 22964155]; dorsomorphin [PMID 27188386]; doxorubicin [PMID 29803840]; entinostat [PMID 26272509, 27188386]; enzyme inhibitor [PMID 23301498]; formaldehyde [PMID 23649840]; indometacin [PMID 28628672]; irinotecan [PMID 18927307]; ivermectin [PMID 32959892]; leflunomide [PMID 28988120]; lipopolysaccharide [PMID 30501627]; mercury dibromide [PMID 26272509, 27188386]; methyl methanesulfonate [PMID 23649840]; methylmercury chloride [PMID 23179753, 27188386, 28001369]; nickel atom [PMID 23195993, 24768652, 25583101]; ozone [PMID 32699268]; p-chloromercuribenzoic acid [PMID 27188386]; paracetamol [PMID 26690555, 33387578]; phenylmercury acetate [PMID 26272509, 27188386]; picoxystrobin [PMID 33512557]; quercetin [PMID 21632981]; succimer [PMID 26378955]; thimerosal [PMID 27188386]; titanium dioxide [PMID 30910687]; trichostatin A [PMID 24935251].
SAMHD1 is affected by valproic acid [PMID 23179753, 25192806, 26272509, 27188386, 28001369, 29154799]; volatile organic compound [PMID 32699268].